Reaction: D-mannose + Methyl-2-O-alpha-D-mannopyranose = Methyl-2-O-alpha-D-mannopyranosyl-alpha-D-mannopyranoside + H2O
Not balanced or not checked.
Compounds:
- D-mannose (MNXM1364107; chebi:4208), C6H12O6, charge 0, SMILES OC[C@H]1OC(O)[C@@H](O)[C@@H](O)[C@@H]1O
- Methyl-2-O-alpha-D-mannopyranose (MNXM168345; sabiorkM:23458)
- Methyl-2-O-alpha-D-mannopyranosyl-alpha-D-mannopyranoside (MNXM168346; sabiorkM:23477)
- H2O (WATER; mnx:WATER), H2O, charge 0, SMILES [H]O[H]

The same reaction in each source database:
- SABIO-RK: H2O + Methyl-2-O-alpha-D-mannopyranosyl-alpha-D-mannopyranoside = D-Mannose + Methyl-2-O-alpha-D-mannopyranose

Names: mannosyl-oligosaccharide 1,2-alpha-mannosidase
EC numbers: 3.2.1.113 (mannosyl-oligosaccharide 1,2-alpha-mannosidase)
Source identifiers: SABIO-RK 9608
MetaNetX MNXR133840
